Reaction: ATP (MNXM3) + BASS-MONOMER (MNXM491729) = ADP (MNXM40333) + PHOSPHO-BASS (MNXM680517)
Not balanced or not checked.
Compounds:
- ATP (MNXM3; chebi:30616), C10H12N5O13P3, charge -4, SMILES NC1=NC=NC2=C1N=CN2[C@@H]1O[C@H](COP(=O)([O-])OP(=O)([O-])OP(=O)([O-])[O-])[C@@H](O)[C@H]1O
- BASS-MONOMER (MNXM491729; seedM:cpd28703)
- ADP (MNXM40333; chebi:456216), C10H12N5O10P2, charge -3, SMILES NC1=NC=NC2=C1N=CN2[C@@H]1O[C@H](COP(=O)([O-])OP(=O)([O-])[O-])[C@@H](O)[C@H]1O
- PHOSPHO-BASS (MNXM680517; seedM:cpd29494)

The same reaction in each source database:
- ModelSEED: ATP + BASS-MONOMER = ADP + PHOSPHO-BASS

Names: BASS-RXN.c

Source identifiers: ModelSEED rxn27734
MetaNetX MNXR178117
